1-Methyl-4-phenyl-1,2,3,6-tetrahydropyridine (part 8 of 8)
Mus musculus, Comparative Toxicogenomics Database, MeSH D015632

- [manganese chloride results in increased abundance of Manganese] promotes the reaction [1-Methyl-4-phenyl-1,2,3,6-tetrahydropyridine results in increased neuron apoptotic process], in Globus Pallidus, Neurons (PMID 32692843)
- sophoricoside inhibits the reaction [1-Methyl-4-phenyl-1,2,3,6-tetrahydropyridine results in increased neuron apoptotic process], in Mesencephalon, Neurons (PMID 37741537)
- 1-Methyl-4-phenyl-1,2,3,6-tetrahydropyridine affects neuron death, in Mesencephalon, Dopaminergic Neurons (PMID 33472166)
- 1-Methyl-4-phenyl-1,2,3,6-tetrahydropyridine results in decreased neuron death, in Pars Compacta (PMID 27277809)
- 1-Methyl-4-phenyl-1,2,3,6-tetrahydropyridine results in increased neuron death, in Substantia Nigra, Neurons (PMID 22746536)
- 1-Methyl-4-phenyl-1,2,3,6-tetrahydropyridine results in increased neuron death, in Pars Compacta, Dopaminergic Neurons (PMID 28377118, 33359019)
- 1-Methyl-4-phenyl-1,2,3,6-tetrahydropyridine results in increased neuron death, in Pars Compacta (PMID 27277809)
- 1-Methyl-4-phenyl-1,2,3,6-tetrahydropyridine results in increased neuron death, in Pars Compacta, Neurons (PMID 10318960)
- 1-Methyl-4-phenyl-1,2,3,6-tetrahydropyridine results in increased neuron death, in Substantia Nigra, Dopaminergic Neurons (PMID 28978077, 29030221, 37741537)
- [1-Methyl-4-phenyl-1,2,3,6-tetrahydropyridine results in increased neuron death] which results in decreased expression of TH protein, in Substantia Nigra, Dopaminergic Neurons (PMID 37741537, 38629493)
- 2-cyano-3,12-dioxooleana-1,9(11)-dien-28-oic acid ethyl amide inhibits the reaction [1-Methyl-4-phenyl-1,2,3,6-tetrahydropyridine results in increased neuron death], in Substantia Nigra, Neurons (PMID 22746536)
- (2-cyano-3,12-dioxooleana-1,9-dien-28-oic acid) trifluoroethylamide inhibits the reaction [1-Methyl-4-phenyl-1,2,3,6-tetrahydropyridine results in increased neuron death], in Substantia Nigra, Neurons (PMID 22746536)
- AM 1241 inhibits the reaction [1-Methyl-4-phenyl-1,2,3,6-tetrahydropyridine results in increased neuron death], in Substantia Nigra, Dopaminergic Neurons (PMID 28978077)
- BDNF protein affects the reaction [MIR210 mRNA affects the reaction [1-Methyl-4-phenyl-1,2,3,6-tetrahydropyridine results in increased neuron death]], in Substantia Nigra, Dopaminergic Neurons (PMID 29030221)
- citraconic acid inhibits the reaction [1-Methyl-4-phenyl-1,2,3,6-tetrahydropyridine results in increased neuron death], in Pars Compacta (PMID 27277809)
- Dimethyl Fumarate inhibits the reaction [1-Methyl-4-phenyl-1,2,3,6-tetrahydropyridine results in decreased neuron death], in Pars Compacta (PMID 27277809)
- Dimethyl Fumarate inhibits the reaction [1-Methyl-4-phenyl-1,2,3,6-tetrahydropyridine results in increased neuron death], in Pars Compacta (PMID 27277809)
- MIR210 mRNA affects the reaction [1-Methyl-4-phenyl-1,2,3,6-tetrahydropyridine results in increased neuron death], in Substantia Nigra, Dopaminergic Neurons (PMID 29030221)
- NADP inhibits the reaction [TIGAR protein affects the reaction [1-Methyl-4-phenyl-1,2,3,6-tetrahydropyridine results in increased neuron death]], in Pars Compacta, Dopaminergic Neurons (PMID 33359019)
- NFE2L2 gene mutant form promotes the reaction [1-Methyl-4-phenyl-1,2,3,6-tetrahydropyridine results in increased neuron death], in Substantia Nigra, Neurons (PMID 22746536)
- NFE2L2 protein affects the reaction [1-Methyl-4-phenyl-1,2,3,6-tetrahydropyridine results in increased neuron death], in Pars Compacta (PMID 27277809)
- NFE2L2 protein affects the reaction [citraconic acid inhibits the reaction [1-Methyl-4-phenyl-1,2,3,6-tetrahydropyridine results in increased neuron death]], in Pars Compacta (PMID 27277809)
- NFE2L2 protein affects the reaction [Dimethyl Fumarate inhibits the reaction [1-Methyl-4-phenyl-1,2,3,6-tetrahydropyridine results in increased neuron death]], in Pars Compacta (PMID 27277809)
- PARP1 protein affects the reaction [1-Methyl-4-phenyl-1,2,3,6-tetrahydropyridine results in increased neuron death], in Pars Compacta, Neurons (PMID 10318960)
- sophoricoside inhibits the reaction [1-Methyl-4-phenyl-1,2,3,6-tetrahydropyridine results in increased neuron death], in Substantia Nigra, Dopaminergic Neurons (PMID 37741537)
- sophoricoside inhibits the reaction [[1-Methyl-4-phenyl-1,2,3,6-tetrahydropyridine results in increased neuron death] which results in decreased expression of TH protein], in Substantia Nigra, Dopaminergic Neurons (PMID 37741537)
- STUB1 protein affects the reaction [1-Methyl-4-phenyl-1,2,3,6-tetrahydropyridine affects neuron death], in Mesencephalon, Dopaminergic Neurons (PMID 33472166)
- TIGAR protein affects the reaction [1-Methyl-4-phenyl-1,2,3,6-tetrahydropyridine results in increased neuron death], in Pars Compacta, Dopaminergic Neurons (PMID 33359019)
- TIGAR protein inhibits the reaction [1-Methyl-4-phenyl-1,2,3,6-tetrahydropyridine results in increased neuron death], in Pars Compacta, Dopaminergic Neurons (PMID 33359019)
- 1-Methyl-4-phenyl-1,2,3,6-tetrahydropyridine results in decreased neuron projection maintenance, in Corpus Striatum, Dopaminergic Neurons, Presynaptic Terminals (PMID 24103762)
- 1-Methyl-4-phenyl-1,2,3,6-tetrahydropyridine results in decreased neuron projection maintenance, in Corpus Striatum, Dopaminergic Neurons, Axons (PMID 35104500)
- [1-Methyl-4-phenyl-1,2,3,6-tetrahydropyridine results in decreased neuron projection maintenance] which results in decreased expression of TH protein, in Corpus Striatum, Dopaminergic Neurons, Presynaptic Terminals (PMID 24103762)
- atractylon inhibits the reaction [1-Methyl-4-phenyl-1,2,3,6-tetrahydropyridine results in decreased neuron projection maintenance], in Corpus Striatum, Dopaminergic Neurons, Axons (PMID 35104500)
- geraniol inhibits the reaction [1-Methyl-4-phenyl-1,2,3,6-tetrahydropyridine results in decreased neuron projection maintenance], in Corpus Striatum, Dopaminergic Neurons, Presynaptic Terminals (PMID 24103762)
- geraniol inhibits the reaction [[1-Methyl-4-phenyl-1,2,3,6-tetrahydropyridine results in decreased neuron projection maintenance] which results in decreased expression of TH protein], in Corpus Striatum, Dopaminergic Neurons, Presynaptic Terminals (PMID 24103762)
- Pramipexole inhibits the reaction [1-Methyl-4-phenyl-1,2,3,6-tetrahydropyridine results in decreased neuron projection maintenance], in Corpus Striatum, Dopaminergic Neurons, Axons (PMID 35104500)
- 1-Methyl-4-phenyl-1,2,3,6-tetrahydropyridine results in decreased neutrophil homeostasis, in Blood (PMID 34808223)
- Melatonin inhibits the reaction [1-Methyl-4-phenyl-1,2,3,6-tetrahydropyridine results in decreased neutrophil homeostasis], in Blood (PMID 34808223)
- 1-Methyl-4-phenyl-1,2,3,6-tetrahydropyridine results in increased nitric oxide biosynthetic process, in Brain (PMID 24991814)
- salvianolic acid B inhibits the reaction [1-Methyl-4-phenyl-1,2,3,6-tetrahydropyridine results in increased nitric oxide biosynthetic process], in Brain (PMID 24991814)
- 1-Methyl-4-phenyl-1,2,3,6-tetrahydropyridine results in decreased nucleus organization, in Substantia Nigra, Neurons (PMID 29071302)
- 1-Methyl-4-phenyl-1,2,3,6-tetrahydropyridine results in decreased osteoblast proliferation, in Lumbar Vertebrae, Cancellous Bone (PMID 30529163)
- 1-Methyl-4-phenyl-1,2,3,6-tetrahydropyridine affects positive regulation of apoptotic process, in Brain (PMID 23911879)
- 1-Methyl-4-phenyl-1,2,3,6-tetrahydropyridine results in increased positive regulation of apoptotic process, in Substantia Nigra, Neurons (PMID 15621629)
- 1-Methyl-4-phenyl-1,2,3,6-tetrahydropyridine results in increased positive regulation of apoptotic process, in Substantia Nigra (PMID 25968939)
- 1-Methyl-4-phenyl-1,2,3,6-tetrahydropyridine results in increased positive regulation of apoptotic process, in Corpus Striatum (PMID 25968939)
- 1-Methyl-4-phenyl-1,2,3,6-tetrahydropyridine results in increased positive regulation of apoptotic process, in Substantia Nigra, Dopaminergic Neurons (PMID 29371327)
- 2,3,5,4'-tetrahydroxystilbene 2-O-glucopyranoside inhibits the reaction [1-Methyl-4-phenyl-1,2,3,6-tetrahydropyridine affects positive regulation of apoptotic process], in Brain (PMID 23911879)
- ginkgetin inhibits the reaction [1-Methyl-4-phenyl-1,2,3,6-tetrahydropyridine results in increased positive regulation of apoptotic process], in Substantia Nigra (PMID 25968939)
- ginkgetin inhibits the reaction [1-Methyl-4-phenyl-1,2,3,6-tetrahydropyridine results in increased positive regulation of apoptotic process], in Corpus Striatum (PMID 25968939)
- ginsenoside Re inhibits the reaction [1-Methyl-4-phenyl-1,2,3,6-tetrahydropyridine results in increased positive regulation of apoptotic process], in Substantia Nigra, Neurons (PMID 15621629)
- 1-Methyl-4-phenyl-1,2,3,6-tetrahydropyridine results in increased positive regulation of astrocyte activation, in Brain, Astrocytes (PMID 33035625)
- IGF1 protein inhibits the reaction [1-Methyl-4-phenyl-1,2,3,6-tetrahydropyridine results in increased positive regulation of astrocyte activation], in Brain, Astrocytes (PMID 33035625)
- 1-(2 (diphenylmethoxy)ethyl)-4-(3-phenylpropyl)piperazine inhibits the reaction [1-Methyl-4-phenyl-1,2,3,6-tetrahydropyridine results in increased positive regulation of cell death], in Brain, Neurons (PMID 1933335)
- 1-Methyl-4-phenyl-1,2,3,6-tetrahydropyridine results in increased positive regulation of cell death, in Brain, Neurons (PMID 1933335)
- Pargyline inhibits the reaction [1-Methyl-4-phenyl-1,2,3,6-tetrahydropyridine results in increased positive regulation of cell death], in Brain, Neurons (PMID 1933335)
- Phenobarbital promotes the reaction [1-Methyl-4-phenyl-1,2,3,6-tetrahydropyridine results in increased positive regulation of cell death], in Brain, Neurons (PMID 1933335)
- Piperonyl Butoxide inhibits the reaction [1-Methyl-4-phenyl-1,2,3,6-tetrahydropyridine results in increased positive regulation of cell death], in Brain, Neurons (PMID 1933335)
- Proadifen inhibits the reaction [1-Methyl-4-phenyl-1,2,3,6-tetrahydropyridine results in increased positive regulation of cell death], in Brain, Neurons (PMID 1933335)
- Selegiline inhibits the reaction [1-Methyl-4-phenyl-1,2,3,6-tetrahydropyridine results in increased positive regulation of cell death], in Brain, Neurons (PMID 1933335)
- [1-Methyl-4-phenyl-1,2,3,6-tetrahydropyridine co-treated with Probenecid] results in increased positive regulation of cell size, in Corpus Striatum, Microglia, Cell Body (PMID 28807673)
- 4-(3-3,4-p-menthadien-(1,8)-yl)olivetol inhibits the reaction [[1-Methyl-4-phenyl-1,2,3,6-tetrahydropyridine co-treated with Probenecid] results in increased positive regulation of cell size], in Corpus Striatum, Microglia, Cell Body (PMID 28807673)
- Cannabidiol inhibits the reaction [[1-Methyl-4-phenyl-1,2,3,6-tetrahydropyridine co-treated with Probenecid] results in increased positive regulation of cell size], in Corpus Striatum, Microglia, Cell Body (PMID 28807673)
- 1-Methyl-4-phenyl-1,2,3,6-tetrahydropyridine results in decreased positive regulation of dopamine biosynthetic process, in Corpus Striatum (PMID 19594327)
- [1-Methyl-4-phenyl-1,2,3,6-tetrahydropyridine results in decreased positive regulation of dopamine biosynthetic process] which results in decreased abundance of Dopamine, in Corpus Striatum (PMID 19594327)
- Ketoconazole inhibits the reaction [Nicotine inhibits the reaction [1-Methyl-4-phenyl-1,2,3,6-tetrahydropyridine results in decreased positive regulation of dopamine biosynthetic process]], in Corpus Striatum (PMID 19594327)
- Ketoconazole inhibits the reaction [Nicotine inhibits the reaction [[1-Methyl-4-phenyl-1,2,3,6-tetrahydropyridine results in decreased positive regulation of dopamine biosynthetic process] which results in decreased abundance of Dopamine]], in Corpus Striatum (PMID 19594327)
- Nicotine inhibits the reaction [1-Methyl-4-phenyl-1,2,3,6-tetrahydropyridine results in decreased positive regulation of dopamine biosynthetic process], in Corpus Striatum (PMID 19594327)
- Nicotine inhibits the reaction [[1-Methyl-4-phenyl-1,2,3,6-tetrahydropyridine results in decreased positive regulation of dopamine biosynthetic process] which results in decreased abundance of Dopamine], in Corpus Striatum (PMID 19594327)
- 1,1-bis(3'-indolyl)-1-(4-chlorophenyl)methane inhibits the reaction [[1-Methyl-4-phenyl-1,2,3,6-tetrahydropyridine co-treated with Probenecid] results in increased positive regulation of I-kappaB kinase/NF-kappaB signaling], in Substantia Nigra, Dopaminergic Neurons (PMID 25406165)
- 1,1-bis(3'-indolyl)-1-(4-hydroxyphenyl)methane inhibits the reaction [[1-Methyl-4-phenyl-1,2,3,6-tetrahydropyridine co-treated with Probenecid] results in increased positive regulation of I-kappaB kinase/NF-kappaB signaling], in Substantia Nigra, Dopaminergic Neurons (PMID 25406165)
- 1,1-bis(3'-indolyl)-1-(p-anisyl)methane inhibits the reaction [[1-Methyl-4-phenyl-1,2,3,6-tetrahydropyridine co-treated with Probenecid] results in increased positive regulation of I-kappaB kinase/NF-kappaB signaling], in Substantia Nigra, Dopaminergic Neurons (PMID 25406165)
- [1-Methyl-4-phenyl-1,2,3,6-tetrahydropyridine co-treated with Probenecid] results in increased positive regulation of I-kappaB kinase/NF-kappaB signaling, in Substantia Nigra, Dopaminergic Neurons (PMID 25406165)
- [manganese chloride results in increased abundance of Manganese] promotes the reaction [[1-Methyl-4-phenyl-1,2,3,6-tetrahydropyridine results in increased positive regulation of NF-kappaB transcription factor activity] which results in increased positive regulation of inflammatory response], in Brain, Astrocytes (PMID 32692843)
- 1,1-bis(3'-indolyl)-1-(4-chlorophenyl)methane inhibits the reaction [[1-Methyl-4-phenyl-1,2,3,6-tetrahydropyridine co-treated with Probenecid] results in increased positive regulation of neuron apoptotic process], in Substantia Nigra, Dopaminergic Neurons (PMID 25406165)
- 1,1-bis(3'-indolyl)-1-(4-hydroxyphenyl)methane inhibits the reaction [[1-Methyl-4-phenyl-1,2,3,6-tetrahydropyridine co-treated with Probenecid] results in increased positive regulation of neuron apoptotic process], in Substantia Nigra, Dopaminergic Neurons (PMID 25406165)
- 1,1-bis(3'-indolyl)-1-(p-anisyl)methane inhibits the reaction [[1-Methyl-4-phenyl-1,2,3,6-tetrahydropyridine co-treated with Probenecid] results in increased positive regulation of neuron apoptotic process], in Substantia Nigra, Dopaminergic Neurons (PMID 25406165)
- [1-Methyl-4-phenyl-1,2,3,6-tetrahydropyridine co-treated with Probenecid] results in increased positive regulation of neuron apoptotic process, in Substantia Nigra, Dopaminergic Neurons (PMID 25406165)
- 1-Methyl-4-phenyl-1,2,3,6-tetrahydropyridine results in increased positive regulation of neuron apoptotic process, in Substantia Nigra, Dopaminergic Neurons (PMID 20133810)
- 6,7-dihydroxyflavone inhibits the reaction [1-Methyl-4-phenyl-1,2,3,6-tetrahydropyridine results in increased positive regulation of neuron apoptotic process], in Substantia Nigra, Dopaminergic Neurons (PMID 20133810)
- FMC1 gene mutant form inhibits the reaction [1-Methyl-4-phenyl-1,2,3,6-tetrahydropyridine results in increased positive regulation of neuron apoptotic process], in Substantia Nigra, Dopaminergic Neurons (PMID 29371327)
- 1-Methyl-4-phenyl-1,2,3,6-tetrahydropyridine affects positive regulation of neuron death, in Substantia Nigra, Neurons (PMID 23911879)
- [1-Methyl-4-phenyl-1,2,3,6-tetrahydropyridine co-treated with Probenecid] results in increased positive regulation of neuron death, in Substantia Nigra, Dopaminergic Neurons (PMID 28807673)
- 1-Methyl-4-phenyl-1,2,3,6-tetrahydropyridine results in increased positive regulation of neuron death, in Pars Compacta (PMID 19594327)
- 1-Methyl-4-phenyl-1,2,3,6-tetrahydropyridine results in increased positive regulation of neuron death, in Dopaminergic Neurons (PMID 34808223)
- 1-Methyl-4-phenyl-1,2,3,6-tetrahydropyridine results in increased positive regulation of neuron death, in Brain, Dopaminergic Neurons (PMID 25630971)
- 1-Methyl-4-phenyl-1,2,3,6-tetrahydropyridine results in increased positive regulation of neuron death, in Pars Compacta, Dopaminergic Neurons (PMID 28185818, 31351185)
- 1-Methyl-4-phenyl-1,2,3,6-tetrahydropyridine results in increased positive regulation of neuron death, in Substantia Nigra, Dopaminergic Neurons (PMID 23943375, 28939911, 31381935)
- [1-Methyl-4-phenyl-1,2,3,6-tetrahydropyridine results in increased positive regulation of neuron death] which results in decreased abundance of Dopamine, in Pars Compacta, Dopaminergic Neurons (PMID 31351185)
- 2,3,5,4'-tetrahydroxystilbene 2-O-glucopyranoside inhibits the reaction [1-Methyl-4-phenyl-1,2,3,6-tetrahydropyridine affects positive regulation of neuron death], in Substantia Nigra, Neurons (PMID 23911879)
- 4-(3-3,4-p-menthadien-(1,8)-yl)olivetol inhibits the reaction [[1-Methyl-4-phenyl-1,2,3,6-tetrahydropyridine co-treated with Probenecid] results in increased positive regulation of neuron death], in Substantia Nigra, Dopaminergic Neurons (PMID 28807673)
- amentoflavone inhibits the reaction [1-Methyl-4-phenyl-1,2,3,6-tetrahydropyridine results in increased positive regulation of neuron death], in Pars Compacta, Dopaminergic Neurons (PMID 28185818)
- atractylon inhibits the reaction [1-Methyl-4-phenyl-1,2,3,6-tetrahydropyridine results in increased positive regulation of neuron death], in Substantia Nigra, Dopaminergic Neurons (PMID 35104500)
- benserazide, levodopa drug combination inhibits the reaction [1-Methyl-4-phenyl-1,2,3,6-tetrahydropyridine results in increased positive regulation of neuron death], in Pars Compacta, Dopaminergic Neurons (PMID 28185818)
- benserazide, levodopa drug combination inhibits the reaction [1-Methyl-4-phenyl-1,2,3,6-tetrahydropyridine results in increased positive regulation of neuron death], in Substantia Nigra, Dopaminergic Neurons (PMID 31381935)
- CIB1 gene mutant form promotes the reaction [1-Methyl-4-phenyl-1,2,3,6-tetrahydropyridine results in increased positive regulation of neuron death], in Substantia Nigra, Dopaminergic Neurons (PMID 28939911)
- decamethrin promotes the reaction [1-Methyl-4-phenyl-1,2,3,6-tetrahydropyridine results in increased positive regulation of neuron death], in Brain, Dopaminergic Neurons (PMID 25630971)
- geraniol inhibits the reaction [1-Methyl-4-phenyl-1,2,3,6-tetrahydropyridine results in increased positive regulation of neuron death], in Substantia Nigra, Dopaminergic Neurons (PMID 23943375)
- IL17A protein promotes the reaction [1-Methyl-4-phenyl-1,2,3,6-tetrahydropyridine results in increased positive regulation of neuron death], in Pars Compacta, Dopaminergic Neurons (PMID 31351185)
- IL17A protein promotes the reaction [[1-Methyl-4-phenyl-1,2,3,6-tetrahydropyridine results in increased positive regulation of neuron death] which results in decreased abundance of Dopamine], in Pars Compacta, Dopaminergic Neurons (PMID 31351185)
- Ketoconazole inhibits the reaction [Nicotine inhibits the reaction [1-Methyl-4-phenyl-1,2,3,6-tetrahydropyridine results in increased positive regulation of neuron death]], in Pars Compacta (PMID 19594327)
- luteolin-7-glucoside inhibits the reaction [1-Methyl-4-phenyl-1,2,3,6-tetrahydropyridine results in increased positive regulation of neuron death], in Substantia Nigra, Dopaminergic Neurons (PMID 31381935)
- Nicotine inhibits the reaction [1-Methyl-4-phenyl-1,2,3,6-tetrahydropyridine results in increased positive regulation of neuron death], in Pars Compacta (PMID 19594327)
- Pramipexole inhibits the reaction [1-Methyl-4-phenyl-1,2,3,6-tetrahydropyridine results in increased positive regulation of neuron death], in Substantia Nigra, Dopaminergic Neurons (PMID 35104500)
- amentoflavone inhibits the reaction [1-Methyl-4-phenyl-1,2,3,6-tetrahydropyridine results in decreased positive regulation of phosphatidylinositol 3-kinase activity], in Pars Compacta, Dopaminergic Neurons (PMID 28185818)
- 1-Methyl-4-phenyl-1,2,3,6-tetrahydropyridine results in decreased positive regulation of phosphatidylinositol 3-kinase signaling, in Pars Compacta, Dopaminergic Neurons (PMID 28185818)
- 1-Methyl-4-phenyl-1,2,3,6-tetrahydropyridine results in increased positive regulation of protein import into nucleus, in Arcuate Nucleus of Hypothalamus, Dopaminergic Neurons (PMID 27566062)
- [1-Methyl-4-phenyl-1,2,3,6-tetrahydropyridine results in increased positive regulation of protein import into nucleus] which affects the localization of FOSB protein alternative form, in Arcuate Nucleus of Hypothalamus, Dopaminergic Neurons (PMID 27566062)
- 1-Methyl-4-phenyl-1,2,3,6-tetrahydropyridine results in increased positive regulation of protein polymerization (PMID 34808223)
- [1-Methyl-4-phenyl-1,2,3,6-tetrahydropyridine results in increased positive regulation of protein polymerization] which affects the localization of SNCA protein (PMID 34808223)
- 1-Methyl-4-phenyl-1,2,3,6-tetrahydropyridine inhibits the reaction [Nitrogen Compounds results in increased positive regulation of relaxation of smooth muscle], in Stomach (PMID 31187328)
- 1-Methyl-4-phenyl-1,2,3,6-tetrahydropyridine inhibits the reaction [Nitrogen Compounds results in increased positive regulation of relaxation of smooth muscle], in Colon (PMID 31187328)
- 1-Methyl-4-phenyl-1,2,3,6-tetrahydropyridine results in decreased positive regulation of superoxide dismutase activity, in Corpus Striatum (PMID 25968939)
- ginkgetin inhibits the reaction [1-Methyl-4-phenyl-1,2,3,6-tetrahydropyridine results in decreased positive regulation of superoxide dismutase activity], in Corpus Striatum (PMID 25968939)
- 1-Methyl-4-phenyl-1,2,3,6-tetrahydropyridine results in increased protein oxidation, in Corpus Striatum (PMID 27277809, 28092019)
- 1-Methyl-4-phenyl-1,2,3,6-tetrahydropyridine results in increased protein oxidation, in Substantia Nigra (PMID 28092019)
- (3R)-((2,3-dihydro-5-methyl-3-((4-morpholinyl)methyl)pyrrolo-(1,2,3-de)-1,4-benzoxazin-6-yl)(1-naphthalenyl))methanone inhibits the reaction [1-Methyl-4-phenyl-1,2,3,6-tetrahydropyridine results in increased protein oxidation], in Corpus Striatum (PMID 28092019)
- (3R)-((2,3-dihydro-5-methyl-3-((4-morpholinyl)methyl)pyrrolo-(1,2,3-de)-1,4-benzoxazin-6-yl)(1-naphthalenyl))methanone inhibits the reaction [1-Methyl-4-phenyl-1,2,3,6-tetrahydropyridine results in increased protein oxidation], in Substantia Nigra (PMID 28092019)
- cyclohexyl carbamic acid 3'-carbamoylbiphenyl-3-yl ester inhibits the reaction [1-Methyl-4-phenyl-1,2,3,6-tetrahydropyridine results in increased protein oxidation], in Corpus Striatum (PMID 28092019)
- cyclohexyl carbamic acid 3'-carbamoylbiphenyl-3-yl ester inhibits the reaction [1-Methyl-4-phenyl-1,2,3,6-tetrahydropyridine results in increased protein oxidation], in Substantia Nigra (PMID 28092019)
- Dimethyl Fumarate inhibits the reaction [1-Methyl-4-phenyl-1,2,3,6-tetrahydropyridine results in increased protein oxidation], in Corpus Striatum (PMID 27277809)
- 1-Methyl-4-phenyl-1,2,3,6-tetrahydropyridine affects reactive oxygen species metabolic process, in Mesencephalon (PMID 33359019)
- [1-Methyl-4-phenyl-1,2,3,6-tetrahydropyridine affects reactive oxygen species metabolic process] which results in increased abundance of Reactive Oxygen Species, in Mesencephalon (PMID 33359019)
- NADP inhibits the reaction [TIGAR protein affects the reaction [[1-Methyl-4-phenyl-1,2,3,6-tetrahydropyridine affects reactive oxygen species metabolic process] which results in increased abundance of Reactive Oxygen Species]], in Mesencephalon (PMID 33359019)
- TIGAR protein affects the reaction [[1-Methyl-4-phenyl-1,2,3,6-tetrahydropyridine affects reactive oxygen species metabolic process] which results in increased abundance of Reactive Oxygen Species], in Mesencephalon (PMID 33359019)
- TIGAR protein inhibits the reaction [[1-Methyl-4-phenyl-1,2,3,6-tetrahydropyridine affects reactive oxygen species metabolic process] which results in increased abundance of Reactive Oxygen Species], in Mesencephalon (PMID 33359019)
- 1-Methyl-4-phenyl-1,2,3,6-tetrahydropyridine results in decreased regulation of grooming behavior, in Brain (PMID 31119595)
- GDNF protein promotes the reaction [Sodium Benzoate inhibits the reaction [1-Methyl-4-phenyl-1,2,3,6-tetrahydropyridine results in decreased regulation of grooming behavior]], in Brain (PMID 31119595)
- Sodium Benzoate inhibits the reaction [1-Methyl-4-phenyl-1,2,3,6-tetrahydropyridine results in decreased regulation of grooming behavior], in Brain (PMID 31119595)
- 1-Methyl-4-phenyl-1,2,3,6-tetrahydropyridine affects serotonin metabolic process, in Substantia Nigra (PMID 28978077)
- 1-Methyl-4-phenyl-1,2,3,6-tetrahydropyridine affects serotonin metabolic process, in Hippocampus (PMID 28978077)
- [1-Methyl-4-phenyl-1,2,3,6-tetrahydropyridine affects serotonin metabolic process] which results in decreased abundance of Serotonin, in Substantia Nigra (PMID 28978077)
- [1-Methyl-4-phenyl-1,2,3,6-tetrahydropyridine affects serotonin metabolic process] which results in decreased abundance of Serotonin, in Hippocampus (PMID 28978077)
- AM 1241 inhibits the reaction [[1-Methyl-4-phenyl-1,2,3,6-tetrahydropyridine affects serotonin metabolic process] which results in decreased abundance of Serotonin], in Substantia Nigra (PMID 28978077)
- AM 1241 inhibits the reaction [[1-Methyl-4-phenyl-1,2,3,6-tetrahydropyridine affects serotonin metabolic process] which results in decreased abundance of Serotonin], in Hippocampus (PMID 28978077)
- 1-Methyl-4-phenyl-1,2,3,6-tetrahydropyridine results in decreased superoxide dismutase activity, in Substantia Nigra (PMID 38016618, 38629493)
- baicalin inhibits the reaction [1-Methyl-4-phenyl-1,2,3,6-tetrahydropyridine results in decreased superoxide dismutase activity], in Substantia Nigra (PMID 38016618)
- geraniol inhibits the reaction [[Probenecid co-treated with 1-Methyl-4-phenyl-1,2,3,6-tetrahydropyridine] results in increased superoxide dismutase activity], in Brain (PMID 24768735)
- [Probenecid co-treated with 1-Methyl-4-phenyl-1,2,3,6-tetrahydropyridine] results in increased superoxide dismutase activity, in Brain (PMID 24768735)
- Vincamine inhibits the reaction [1-Methyl-4-phenyl-1,2,3,6-tetrahydropyridine results in decreased superoxide dismutase activity], in Substantia Nigra (PMID 38629493)
- 1,2-Dihydroxybenzene-3,5-Disulfonic Acid Disodium Salt inhibits the reaction [1-Methyl-4-phenyl-1,2,3,6-tetrahydropyridine affects swimming behavior] (PMID 33368846)
- 1-Methyl-4-phenyl-1,2,3,6-tetrahydropyridine affects swimming behavior (PMID 33368846)
- 1-Methyl-4-phenyl-1,2,3,6-tetrahydropyridine results in decreased swimming behavior (PMID 30195017)
- Levodopa inhibits the reaction [1-Methyl-4-phenyl-1,2,3,6-tetrahydropyridine affects swimming behavior] (PMID 33368846)
- TGM2 protein affects the reaction [1-Methyl-4-phenyl-1,2,3,6-tetrahydropyridine results in decreased swimming behavior] (PMID 30195017)
- [Probenecid results in decreased toxin catabolic process] which results in decreased metabolism of and results in increased susceptibility to 1-Methyl-4-phenyl-1,2,3,6-tetrahydropyridine, in Tissues (PMID 28807673)
- 1-Methyl-4-phenyl-1,2,3,6-tetrahydropyridine results in increased vacuole organization, in Hippocampus, Neurons (PMID 33368846)
- 1-Methyl-4-phenyl-1,2,3,6-tetrahydropyridine results in increased xenobiotic metabolic process, in Corpus Striatum (PMID 19594327)
- [1-Methyl-4-phenyl-1,2,3,6-tetrahydropyridine results in increased xenobiotic metabolic process] which results in increased abundance of 1-Methyl-4-phenylpyridinium, in Corpus Striatum (PMID 19594327)
- Nicotine inhibits the reaction [1-Methyl-4-phenyl-1,2,3,6-tetrahydropyridine results in increased xenobiotic metabolic process], in Corpus Striatum (PMID 19594327)
- Nicotine inhibits the reaction [[1-Methyl-4-phenyl-1,2,3,6-tetrahydropyridine results in increased xenobiotic metabolic process] which results in increased abundance of 1-Methyl-4-phenylpyridinium], in Corpus Striatum (PMID 19594327)
